MerR regulon
Ralstonia metallidurans CH34, RegPrecise 3

Biological process: Mercury resistance
Effector: Mercury ion, (Hg2+)
Regulator family: MerR
Regulator locus tag: Rmet_2312, Rmet_6344, pMOL30_054, Rmet_5990, pMOL30_108, RMe0108, Rmet_6171
Regulog: MerR - Ralstonia
Regulator type: Transcription factor
Regulation mode: activator
Size: 25 genes in 7 operons
Method: comparative genomics reconstruction; positions are relative to the first gene's start codon

Regulated operons:
- merT-merP. Site: ACTCCGTACTCAGGTACGGGAT at -62 (score 6.3). Genes: merT (pMOL30_053): Mercuric transport protein, MerT; merP (pMOL30_052): Periplasmic mercury (+2) binding protein.
- merT. Site: ACTCCGTACTCAGGTACGGGAT at -62 (score 6.3). Genes: merT (Rmet_5991): Mercuric transport protein, MerT.
- Rmet_2313-merP. Site: ACTCCGTAGTTGACTACGGAAG at -63 (score 6.2). Genes: Rmet_2313: Mercuric transport protein, MerT; merP (Rmet_2314): Periplasmic mercury (+2) binding protein.
- merT-merP-merA-merD-merE. Site: ACTCCGTACATGAGTACGGAAG at -63 (score 6.3). Genes: merT (RMe0107): Mercury uptake inner membane protein; merP (RMe0106): Periplasmic mercury (+2) binding protein; merA (RMe0105): Mercuric ion reductase (EC 1.16.1.1); merD (RMe0104): Mercuric resistance operon coregulator; merE (RMe0103): Putative mercury resistance protein.
- merT-merP-merA-merD-merE. Site: ACTCCGTACATGAGTACGGAAG at -63 (score 6.3). Genes: merT (pMOL30_107): Mercury uptake inner membane protein; merP (pMOL30_106): Periplasmic mercury (+2) binding protein; merA (pMOL30_105): Mercuric ion reductase (EC 1.16.1.1); merD (pMOL30_104): Mercuric resistance operon coregulator; merE (pMOL30_103): Putative mercury resistance protein.
- merT-merP-merA-merD-merE. Site: ACTCCGTACATGAGTACGGAAG at -63 (score 6.3). Genes: merT (Rmet_6172): Mercury uptake inner membane protein; merP (Rmet_6173): Periplasmic mercury (+2) binding protein; merA (Rmet_6174): Mercuric ion reductase (EC 1.16.1.1); merD (Rmet_6175): Mercuric resistance operon coregulator; merE (Rmet_6176): Putative mercury resistance protein.
- merT-merP-merA-merD-merE. Site: ACTCCGTACATGAGTACGGAAG at -63 (score 6.3). Genes: merT (Rmet_6345): Mercury uptake inner membane protein; merP (Rmet_6346): Periplasmic mercury (+2) binding protein; merA (Rmet_6183): Mercuric ion reductase (EC 1.16.1.1); merD (Rmet_6184): Mercuric resistance operon coregulator; merE (Rmet_6185): Putative mercury resistance protein.
